Text mining of the figure suggests these Homo sapiens genes: SMURF1, RHOA, SMAD2, SMAD3, DROSHA
Text mining of the figure suggests these Mus musculus genes: Smurf1, Rhoa, Smad2, Smad3, Loca1, Drosha

Caption: The TGF-β pathway regulates axon growth in the retina via two independent and synergistic pathways: the Par6/Smurf1 and the miR-181/ERK pathways. TGF-β–mediated activation of the Par6/Smurf1 cascade leads to ubiquitination and degradation of RhoA. On the other side, TGF-β also generates increased miR-181a/b levels, enhancing the process of miRNA maturation via activation of the SMAD2/3 protein. In turn, by fine modulation of the MAPK/ERK signaling pathway, miR-181a/b has an inhibitory effect on cofilin and RhoA production.
Paper: TGF-β Controls miR-181/ERK Regulatory Network during Retinal Axon Specification and Growth. Sabrina Carrella, et al. PLoS One. 2015;10(12):e0144129. PMC4671616, F7
Pathway figure: TGFB Controls miR-181/ERK Regulatory Network during Retinal Axon Specification and Growth
